Viral proteins inhibit nucleic acid receptors of the intracytosolic innate immune response
Viral Infection: An Evolving Insight into the Signal Transduction Pathways Responsible for the Innate Immune Response. Girish J. Kotwal, et al. Adv Virol. 2012;2012:131457. PMC3446651, F2

Viral proteins inhibit nucleic acid receptors of the intracytosolic innate immune response. Viruses inhibit each of the two signals that initiate the inflammasome activation process. The first signal—IL-1β and/or IL-18 binding and activation of the TLR/IL-1β receptor pathway—is inhibited by soluble IL-1β and IL-18 (from VACV); downstream, inhibitors of signaling to NF-κB (from VACV or HCV) repeatedly target this important antiviral pathway that optimally requires NF-κB translocation leading to the production of pro-IL-1β and pro-IL-18. Second, the inflammasome processes these pro-IL-1β and pro-IL-18 proteins via caspase-1 that is itself processed upon clustering mediated at the NLRP3 inflammasome upon detection of intracytosolic pathogens. This leads to IL-1β and IL-18 production and release that activates the IL-1β/IL-18 pathway in an autocrine manner, as well as the innate and adaptive immune response. Inflammasome activation is inhibited by myxoma virus M013, measles viruses V protein, and KSHV vNLR. Finally signaling to IRF3 by intracytosolic DNA or RNA is inhibited at the level of MAVS by HCV's NS3/4A and at the level of TBK1 by VACV C6 and N1 ().

Possible Homo sapiens genes, matched automatically to the figure's text: MAVS, TRAF6, TBK1, CRMA, C6, IRF3
